RPS17L: innate immunity interactions
Curated in InnateDB. Organism: Homo sapiens.

- RNF2 (RING1B) physically associates with RPS17L (physical association). anti bait coimmunoprecipitation, epithelial cell, prostate gland, PMID 24457600